SBML model, repository sybila/bn-ck-analysis: T-Cell Signaling 2006 (part 1 of 2)

Publication: PMID 16464248

Background Structural analysis of cellular interaction networks contributes to a deeper understanding of network-wide interdependencies, causal relationships, and basic functional capabilities. While the structural analysis of metabolic networks is a well-established field, similar methodologies have been scarcely developed and applied to signaling and regulatory networks. Results We propose formalisms and methods, relying on adapted and partially newly introduced approaches, which facilitate a structural analysis of signaling and regulatory networks with focus on functional aspects. We use two different formalisms to represent and analyze interaction networks: interaction graphs and (logical) interaction hypergraphs. We show that, in interaction graphs, the determination of feedback cycles and of all the signaling paths between any pair of species is equivalent to the computation of elementary modes known from metabolic networks. Knowledge on the set of signaling paths and feedback loops facilitates the computation of intervention strategies and the classification of compounds into activators, inhibitors, ambivalent factors, and non-affecting factors with respect to a certain species. In some cases, qualitative effects induced by perturbations can be unambiguously predicted from the network scheme. Interaction graphs however, are not able to capture AND relationships which do frequently occur in interaction networks. The consequent logical concatenation of all the arcs pointing into a species leads to Boolean networks. For a Boolean representation of cellular interaction networks we propose a formalism based on logical (or signed) interaction hypergraphs, which facilitates in particular a logical steady state analysis (LSSA). LSSA enables studies on the logical processing of signals and the identification of optimal intervention points (targets) in cellular networks. LSSA also reveals network regions whose parametrization and initial states are crucial for the dynamic behavior. We have implemented these methods in our software tool CellNetAnalyzer (successor of FluxAnalyzer) and illustrate their applicability using a logical model of T-Cell receptor signaling providing non-intuitive results regarding feedback loops, essential elements, and (logical) signal processing upon different stimuli. Conclusion The methods and formalisms we propose herein are another step towards the comprehensive functional analysis of cellular interaction networks. Their potential, shown on a realistic T-cell signaling model, makes them a promising tool.

Compartments: extracellular; cytosol

Species
- CD45 [extracellular]: symbol S_12; fixed. Protein Tyrosine Phosphatase, receptor type, C UniProt ID: P08575
- CD8 [extracellular]: symbol S_27; fixed. CD8a molecule [Homo sapiens (human)]
- TCRlig [extracellular]: symbol S_36; fixed. Ligand of T cell receptor (peptide-MHC complex or antibody) There are multiple ligands that bind to the various T cells. Class I peptide-MHC complexes display to and are recognized by CD8+ T cells. Class II peptide MHC co
- PLCg_act [cytosol]: symbol S_1; initial 0; levels 0-1. Active form of PLCg1 UniProt ID: P19174 Gene Name: PLCG1 Gene ID: 5335
- SEK [cytosol]: symbol S_2; initial 0; levels 0-1. Also known as MKK4 or MAP2K4. Uniprot ID: P45985
- IP3 [cytosol]: symbol S_3; initial 0; levels 0-1. Inositol 1,4,5-trisphosphate Gene Name: IP3 Gene ID: 24019742
- MEK [cytosol]: symbol S_4; initial 0; levels 0-1. mitogen-activated protein kinase kinase 1 MAP2K5: UniProt Accession ID: Q13163 MAP2K6: UniProt Accession ID: P52564 MAP2K3: UniProt Accession ID: P467
- TCRbind [cytosol]: symbol S_5; initial 0; levels 0-1. binding of the peptide to TCR
- SLP76 [cytosol]: symbol S_6; initial 0; levels 0-1. Recommended name: Lymphocyte cytosolic protein 2
- Fyn [cytosol]: symbol S_7; initial 0; levels 0-1. FYN oncogene related to SRC, FGR, YES
- CRE [cytosol]: symbol S_8; initial 0; levels 0-1. Transcription factor cAMP response elements (CRE)
- CREB [cytosol]: symbol S_9; initial 0; levels 0-1. cAMP responsive element binding protein 1 Cyclic AMP-responsive element-binding protein 1 UniProt ID: P16220 Gene Name: CREB1
- RasGRP1 [cytosol]: symbol S_10; initial 0; levels 0-1. RAS guanyl-releasing protein 1 UniPro
- AP1 [cytosol]: symbol S_11; initial 0; levels 0-1. AP-1 complex subunit gamma-1 UniProt ID: O43747 Gene Name: JUN Gene ID: 3725
- Rlk [cytosol]: symbol S_13; initial 0; levels 0-1
- Nfkb [cytosol]: symbol S_14; initial 0; levels 0-1. nuclear factor of kappa light polypeptide gene enhancer in B-cells 1 & RELA
- LAT [cytosol]: symbol S_15; initial 0; levels 0-1. Linker for Activation of T-cells UniProt ID: O43561 Gene Name: LAT Gene ID: 27040
- Raf [cytosol]: symbol S_16; initial 0; levels 0-1. RAF1 = v-raf-1 murine leukemia viral oncogene homolog 1
- Jun [cytosol]: symbol S_17; initial 0; levels 0-1. Transcription factor AP-1, jun proto-oncogene UniProt ID: P05412 Gene Name: JUN Gene ID: 3725
- Rsk [cytosol]: symbol S_18; initial 0; levels 0-1. RPS6KA1 = ribosomal protein S6 kinase, 90kDa, polypeptide 1 UniProt ID: Q15418 Gene Name: RPS6KA1 Gene ID: 6195 RPS6KA2 = ribosomal protein S6 kinase, 90kDa, polypeptide 2
- Ras [cytosol]: symbol S_19; initial 0; levels 0-1. Raspberry Ras-like protein 2 (RAS) UniProt ID: P04388 Gene Name: ras
- Calcin [cytosol]: symbol S_20; initial 0; levels 0-1. Calcineurin Heterodimer composed of one catalytic subunit and one regulatory subunit.
- PAGCsk [cytosol]: symbol S_21; initial 0; levels 0-1. Protein Associated with Glycosphingolipid enriched microdomains and protein tyrosine kinase Csk (C-terminal Src-kinase) PAG UniProt ID: Q9NWQ8 Gene Name: PAG1
- ERK [cytosol]: symbol S_22; initial 0; levels 0-1. From the paper [1]: MAPK1 = mitogen-activated protein kinase 1 UniProt ID: P28482 Gene Name: MAPK1 Gene ID: 5594 MAPK3 = mitogen-activated protein kinase 3
- NFAT [cytosol]: symbol S_23; initial 0; levels 0-1. nuclear factor of activated T-cells, cytoplasmic, calcineurin-dependent (NFAT homolog)
- DAG [cytosol]: symbol S_24; initial 0; levels 0-1. Diacylglycerol PubChem ID: 6026790